Pathway: pyridoxal 5'-phosphate salvage
Organism: Xanthomonas campestris pv. campestris (strain ATCC 33913 / DSM 3586 / NCPPB 528 / LMG 568 / P 25)

Class: Cofactor metabolism

Sub-pathway: pyridoxal 5'-phosphate from pyridoxamine 5'-phosphate
Step 1 of 1: Pyridoxine/pyridoxamine 5'-phosphate oxidase, gene pdxH (XCC2840), UniProt Q8P6X5, EC 1.4.3.5
  pyridoxamine 5'-phosphate + O2 + H2O = pyridoxal 5'-phosphate + H2O2 + NH4(+) [RHEA:15817]
  pyridoxine 5'-phosphate + O2 = pyridoxal 5'-phosphate + H2O2 [RHEA:15149]
  Cofactors: FMN
  Evidence for the pathway: by sequence model

Sub-pathway: pyridoxal 5'-phosphate from pyridoxine 5'-phosphate
Step 1 of 1: Pyridoxine/pyridoxamine 5'-phosphate oxidase, gene pdxH (XCC2840), UniProt Q8P6X5, EC 1.4.3.5
  pyridoxamine 5'-phosphate + O2 + H2O = pyridoxal 5'-phosphate + H2O2 + NH4(+) [RHEA:15817]
  pyridoxine 5'-phosphate + O2 = pyridoxal 5'-phosphate + H2O2 [RHEA:15149]
  Cofactors: FMN
  Evidence for the pathway: by sequence model
